mRNA Polyadenylation (part 1 of 2)

Organism: Homo sapiens
Source: Reactome R-HSA-9770562; GO: co-transcriptional mRNA 3'-end processing, cleavage and polyadenylation pathway (GO:0180010)

All eukaryotic mRNAs, with the exception of histone mRNAs, undergo a 3' end maturation step consisting of a specific endonucleolytic cleavage of the precursor followed by polyadenylation of the upstream cleavage fragment; the downstream fragment is degraded (reviewed in Gruber et al. 2014, Eaton and West 2020). In mammalian cells, the pre-mRNA cleavage site is determined by at least four sequence elements (reviewed in Gruber and Zavolan 2019). 1) The central and most highly conserved signal is AAUAAA or a close variant located ~20 nucleotides (nt) upstream of the cleavage site. 2) The preferred sequence at the cleavage site is CA. 3) GU- or G-rich downstream elements are important, and 4) sequences upstream of AAUAAA, such as UGUA, can also contribute. The majority of protein-coding genes have multiple polyadenylation sites (PASs) generating either different protein isoforms or mRNA isoforms differing in the lengths of their 3' untranslated regions (UTRs) and consequently in their interaction with RNA-binding proteins and microRNAs (reviewed in Gruber et al. 2014, Tian and Manley 2014, Gruber and Zavolan 2019). Formation of mRNA isoforms through differential usage of PASs is called alternative polyadenylation (APA) (reviewed in Xu et al. 2022). APA is frequently used in all eukaryotes, and more than 70% of protein-coding mRNAs in mammals are subject to APA (reviewed in Guo and Lin 2021).
In mammalian cells, more than twenty core proteins organized into several different complexes are dedicated to the cleavage and polyadenylation (CP) reaction (reviewed in Gruber and Zavolan 2019). A much larger set of ~80 proteins has been identified by affinity purification of a mammalian 3' processing complex and mass spectrometric analysis (Shi et al. 2009; reviewed in Gruber and Zavolan 2019). Some of these proteins may contribute to the coupling of 3' processing to transcription and other processes (Gruber et al. 2014). The central complex is the cleavage and polyadenylation specificity factor (CPSF). CPSF carries the catalytic activity for pre-mRNA cleavage, and its interaction with the AAUAAA sequence is essential for cleavage and the AAUAAA dependence of polyadenylation (reviewed in Gruber et al. 2014, Tian and Manley 2014, Gruber and Zavolan 2019). The CPSF complex is thought to consist of seven proteins: CPSF1 (CPSF160), CPSF2 (CPSF100), CPSF3 (CPSF73), CPSF4 (CPSF30), FIP1L1 (FIP1), WDR33, and SYMPK (Symplekin) (reviewed in Gruber et al. 2014, Tian and Manley 2014). SYMPK is considered to be a scaffolding factor, as it interacts with both the CPSF complex and the CSTF complex (reviewed in Tian and Manley 2014). The cleavage stimulation factor (CSTF) complex has three different subunits, CSTF1, CSTF2 and CSTF3, and recognizes downstream elements (Takagaki and Manley 2000, reviewed in Gruber and Zavolan 2019). The cleavage factor I (CF I) complex recognizes the UGUA upstream element (reviewed in Gruber and Zavolan 2019) . The CF I complex is a heterotetramer consisting of a homodimer of NUDT21 (CPSF5) and a homo- or a heterodimer of CPSF6 and CPSF7 (Kim et al. 2010). The cleavage factor II (CF II) complex is a heterodimer of two subunits, CLP1 and PCF11. The function of CF II is poorly studied. It has been proposed that CF II contributes to the recognition of cleavage/polyadenylation substrates through interaction with G-rich far-downstream sequence elements (Schäfer et al. 2018, reviewed in Gruber and Zavolan 2019). The poly(A) polymerase generates the poly(A) tail and can also contribute to cleavage (reviewed in Gruber and Zavolan 2019). Although CPSF and poly(A) polymerase are sufficient for AAUAAA-dependent polyadenylation, the nuclear poly(A)-binding protein 1 (PABPN1) stimulates poly(A) tail extension and is essential for the synthesis of a poly(A) tail of the appropriate length (reviewed in Gruber and Zavolan 2019). Three related RNA poly(A) polymerases exist in mammals, PAPOLA, PAPOLB and PAPOLG. PAPOLA, also known as PAP or poly(A) polymerase alpha or PAPII, is considered to be the canonical poly(A) polymerase in mRNA polyadenylation. PAPOLG, commonly known as poly(A) polymerase gamma, localizes to the nucleus like PAPOLA, and co-immunoprecipitates with the 3' processing complex (Shi et al. 2009). PAPOLG shares 60% identity to human PAPOLA at the amino acid level. PAPOLG exhibits fundamental properties of a bona fide poly(A) polymerase, specificity for ATP, and CPSF/AAUAAA-dependent polyadenylation activity. The catalytic parameters indicate similar catalytic efficiency to that of PAPOLA. PAPOLG and PAPOLA have similar organization of structural and functional domains. PAPOLG contains a U1A protein-interacting region in its C terminus, and PAPOLG activity can be inhibited, as PAPOLA, by the U1A protein (Kyriakopoulou et al. 2001). PAPOLG may also function in monoadenylation of small RNAs (Perumal et al. 2001). PAPOLB, also known as TPAP or poly(A) polymerase beta, is a cytosolic poly(A) polymerase specifically expressed in the testis. PAPOLB is thought to govern germ cell morphogenesis by modulating specific transcription factors at posttranscriptional and posttranslational levels (Kashiwabara et al. 2000; Kashiwabara et al. 2002; Kashiwabara et al. 2016). An additional nuclear poly(A) polymerase in mammals is TUT1 (also known as STAR-PAP or STPAP), which preferentially polyadenylates pre-mRNAs of oxidative stress-induced genes (Mellman et al. 2008; Li et al. 2012; reviewed in Li et al. 2013).
Evidence (PubMed): 12471261, 18288197, 34998928, 11287430, 19217410, 30139799, 22244330, 24243805, 25301781, 11087630, 27647534, 11431479, 27677860, 37013028, 20695905, 32527618, 23306079, 10669729, 31267064

Part of: mRNA 3'-end processing

Steps in order, 20 in all:

1. NUDT21 dimerizes
Equation: 2 NUDT21 → NUDT21 homodimer
Takes place in: nucleoplasm
NUDT21 (CPSF5, also known as CFIm25), a Nudix hydrolase superfamily member, forms a head-to-tail homodimer that constitutes the structural core of the cleavage factor I (CF I, CFIm) complex (Kim et al. 2010; Yang et al. 2011). Each monomer contributes an antiparallel β-strand interface that stabilizes the dimer and creates two symmetric RNA-binding surfaces recognizing UGUA motifs upstream of poly(A) sites (PASs). The NUDT21 homodimer scaffolds a homo- or heterodimer of CPSF6 (CFIm68) and/or CPSF7 (CFIm59), forming the functional CF I heterotetramer that loops RNA and promotes distal PAS usage (Yang et al. 2011). Loss or depletion of NUDT21 shortens 3′ UTRs and alters gene regulation in many cell types, highlighting its role in alternative polyadenylation and tumor suppression (Kubo et al., 2006; Masamha et al., 2014; Li et al., 2015; Brumbaugh et al. 2017; reviewed in Xiao et al., 2023).
Where:
  NUDT21 homodimer = complex of 2 NUDT21
Evidence (PubMed): 21295486, 36816917, 24814343, 20695905, 25906188, 17098938, 29249356
Followed by: step 2

2. Formation of the CF I complex
Equation: 2 CPSF6,CPSF7 + NUDT21 homodimer → CFIm
Takes place in: nucleoplasm
The cleavage factor I (CF I, also known as CFIm) complex is a pre-mRNA 3'-end processing factor that plays a role in both pre-mRNA 3'-end cleavage and the selection of the polyadenylation site (poly(A) site, PAS) (Brown and Gilmartin 2003, Venkataraman et al. 2005, Kim et al. 2010). The CF I complex is a heterotetramer consisting of a homodimer of NUDT21 (CPSF5, also known as CFIm25), a Nudix hydrolase superfamily member, and a homo- or a heterodimer of RNA recognition motif-containing proteins CPSF6 and CPSF7 (also known as CFIm59) (Kim et al. 2010). Two splicing isoforms of CPSF6 can be a part of the CF I complex, CPSF6-1 (also known as CFIm68) and CPSF6-2 (also known as CFIm72) (Rüegsegger et al. 1998). CPSF6-2 has been poorly characterized as functional studies prevalently use CPSF-1. CPSF6-1, CPSF7, and NUDT21 were first shown to be components of the CF I complex when this complex was purified from the human cervical carcinoma cell line HeLa (Rüegsegger et al. 1996, Rüegsegger et al. 1998). CPSF6 and CPSF7 are functionally redundant, with CPSF6-1 appearing to have a higher specific activity in stimulating PAS utilization than CPSF7 (Kim et al. 2010). Contrary to other 3'-end processing factors, the CF I complex does not have a yeast counterpart and is metazoan specific (reviewed in Mandel et al. 2008). Knockdown of any of the subunits of the CF I complex leads to reduction in the protein levels of other subunits (knockdown of CPSF7 and/or CPSF6-1 reduces NUTD21, and knockdown of NUDT21 reduces both CPSF7 and CPSF6-1), implying that individual subunits are unstable on their own (Kim et al. 2010). The CF I complex recognizes the UGUAN (N = A > U ≥ C/G) element within 100 nucleotides 5' to the downstream poly(A) signal and promotes the usage of the downstream poly(A) sites, resulting in longer mature mRNAs (Brown and Gilmartin 2003, Venkataraman et al. 2005, Kim et al. 2010). The CF I complex binds to pre-mRNAs in an anti-parallel manner, upstream of conserved elements, with each subunit of the NUDT21 homodimer binding one UGUAN element, and CPSF6-1 serving to enhance RNA binding and facilitate RNA looping (Yang et al. 2011). Due to its sequence-specific binding to pre-mRNAs, the CF I complex serves as the primary determinant of the PAS, even in the absence of the classical PAS recognition motif, the A(A/U)UAAA hexamer (Venkataraman et al. 2005). Genome-wide studies show that CF I promotes distal 3'UTR PAS usage, resulting in longer 3′UTRs, with loss of NUDT21 causing a widespread 3′UTR shortening (Kim et al. 2010, Gruber et al. 2012). Transcript shortening is also observed upon knockdown of CPSF6 and CPSF7, but the effect is weaker compared to NUDT21 knockdown (Kim et al. 2010).
Where:
  CPSF6,CPSF7 = any of CPSF6-1, CPSF6-2, CPSF7
  CFIm = complex of 2 CPSF6,CPSF7, NUDT21 homodimer
Evidence (PubMed): 21295486, 23187700, 15937220, 20695905, 8626397, 18158581, 9659921, 14690600
Followed by: step 5

3. Formation of the CPSF complex
Equation: WDR33 + CPSF3:Zn2+ + FIP1L1 + CPSF1 + CPSF4 + CPSF2 → CPSF
Takes place in: nucleoplasm
The cleavage and polyadenylation specificity factor (CPSF) is the central pre-mRNA 3′-end processing complex. The CPSF complex consists of six proteins: CPSF1 (CPSF160) , CPSF2 (CPSF100), CPSF3 (CPSF73), CPSF4 (CPSF30), WDR33, and FIP1L1 (FIP1) (Shi et al. 2009, Schönemann et al. 2014, Clerici et al. 2017). Although it co‑immunoprecipitates with the CPSF complex and is sometimes listed as its subunit (Shi et al. 2009), SYMPK (symplekin) is not stably associated with the CPSF complex nor required for its activity (Schönemann et al. 2014). Rather, SYMPK functions as a scaffold, bridging CPSF with other cleavage and polyadenylation (CPA) complex factors, such as CSTF (Takagaki and Manley 2000). The CPSF complex is organized into two functional submodules: the mPSF (PAS recognition) module and the mCF (cleavage factor) module (Zhang et al. 2020).
mPSF, consisting of CPSF1, WDR33, CPSF4, and FIP1L1, directly recognizes the poly(A) signal (PAS, in the form of the AAUAAA hexamer) and is sufficient for AAUAAA-dependent polyadenylation (Schönemann et al. 2014; Clerici et al. 2017). WDR33 and CPSF4 both contact the AAUAAA hexamer, while CPSF1 scaffolds WDR33 and CPSF4 for high-affinity PAS binding (Sun et al. 2018; Hamilton et al. 2019). WDR33 recognizes the AAUAAA hexamer, and provides sequence specificity in both pre‑mRNA cleavage and polyadenylation (Schönemann et al. 2014; Clerici et al. 2017; Sun et al. 2018; Hamilton et al. 2019). CPSF4 is also an RNA‑binding protein and contributes to binding to the AAUAAA hexamer (Schönemann et al. 2014; Clerici et al. 2017; Sun et al. 2018; Hamilton et al. 2019). FIP1L1 bridges mPSF to RNA upstream U-rich elements and to PAP (poly(A) polymerase) (Kaufmann et al. 2004).
mCF consists of CPSF2 and CPSF3 (CPSF73). CPSF3 is the endonuclease that cleaves the pre-mRNA downstream from the poly(A) site in a metal-dependent reaction, as its activity depends on Zn2+ binding, with CPSF2 as its non-catalytic partner (Ryan et al. 2004; Mandel et al. 2006; Shi et al. 2009; Schönemann et al. 2014).
CPSF4 orchestrates the assembly of the core CPSF by bridging CPSF1:WDR33 subcomplex with FIP1L1 (Clerici et al. 2017). The CPSF1:WDR33 heterodimer functions as an interaction platform, recruiting CPSF2 and CPSF3 subunits to the core CPSF (Clerici et al. 2017).
RBBP6 protein (human ortholog of yeast Mpe1) acts as a conserved activator (Casañal et al. 2017; Hill et al. 2019) of the CPSF endonuclease in reconstituted human CPA systems (Boreikaite et al. 2022; Schmidt et al. 2022).
Where:
  CPSF3:Zn2+ = complex of CPSF3, 2 Zn2+
  CPSF = complex of WDR33, CPSF3:Zn2+, FIP1L1, CPSF1, CPSF4, CPSF2
Evidence (PubMed): 15037765, 17128255, 29274231, 14749727, 30737185, 19217410, 31810758, 25301781, 35177537, 35177536, 31462423, 29074584, 29208711, 10669729
Followed by: step 5

4. Formation of the CSTF complex
Equation: 2 CSTF3 + 2 CSTF2,CSTF2T + 2 CSTF1 → CSTF hexamer
Takes place in: nucleoplasm
The CSTF (cleavage stimulation factor) complex, which determines the efficiency of polyadenylation, is composed of CSTF1 (also known as CSTF50), CSTF2 (also known as CSTF64), and CSTF3 (also known as CSTF77) (Takagaki and Manley 2000: human proteins were used; Grozdanov et al. 2018: human proteins were used; Yang et al. 2018: human proteins were used). CSTF3 directly interacts with both CSTF1 and CSTF2, while CSTF1 and CSTF2 do not interact directly (Takagaki and Manley 2000). The WD40 repeats of CSTF1 are responsible for its interaction with CSTF3 (Takagaki et and Manley 2000). The proline-rich domain of CSTF3 is responsible for its interaction with both CSTF1 and CSTF2 (Takagaki and Manley 2000). The hinge domain of CSTF2 is responsible for binding to CSTF3 (Hockert et al. 2010: human proteins were used; Grozdanov et al. 2018). The reconstitution experiment with human proteins confirmed that the CSTF complex is hexameric, a dimer of two trimers that interact by homodimerization of two CSTF3 molecules and two CSTF1 molecules from interacting trimers (Yang et al. 2018). CSTF2 relies on CSTF3 to be transported into the nucleus (Grozdanov et al. 2018; Grozdanov et al. 2020). CSTF3 stimulates the RNA binding of CSTF2 (Grozdanov et al. 2018), and CSTF1 fine tunes the recognition of the target sequence by the RNA recognition motif (RRM) of CSTF2 (Yang et al. 2018). CSTF2 also interacts with SYMPK (Symplekin) (Takagaki and Manley 2000; Yao et al. 2013), a protein known to be closely associated with the CPSF complex (Shi et al. 2009; Schönemann et al. 2014). CSTF2 has a paralog called CSTF2T (also known as tauCSTF64 or CSTF64tau or CstF64t), which shares >70% sequence identity with CSTF2 in both human and mouse (Dass et al. 2002), which can replace CSTF2 in the CSTF complex and which exhibits tissue-biased expression and subtly different RNA-polymer preferences, contributing to tissue-specific regulation of polyadenylation as described below (Dass et al. 2002; Monarez et al. 2007, Yao et al. 2013, Huber et al. 2005). CSTF2 binds to U/GU-rich downstream sequence elements (DSEs) typically ~15-40 nucleotides downstream of the cleavage site in the pre-mRNA via its RRM (MacDonald et al. 1994: human CSTF2 was used; Masmouzadeh and Latham 2024: human CSTF2 was used), therefore promoting proximal 3'UTR PAS usage at many gene loci (Xia et al. 2014; Akman et al. 2015). CSTF2 thus determines the accuracy and efficiency of polyadenylation, and also brings the rest of the CSTF complex to this site through interaction between CSTF2 and CSTF3, stabilizing the CSTF complex assembly (Hockert et al. 2010; Yang et al. 2018).
In mouse, Cstf2t mRNA was reported to be ubiquitously expressed, with protein expression restricted to testes and brain (Huber et al. 2005). Subsequently, Cstf2t protein was also reported to be expressed in mouse immune cells (Hockert et al. 2011). Using mouse proteins, it was shown that the affinities of CSTF2 and CSTF2T for various RNA polymers differ, with both proteins showing similar affinities for poly(G), poly(A), and poly(C), but CSTF2 having a higher affinity for poly(U) and CSTF2T for poly(GU), supporting the hypothesis that CSTF2T promotes tissue-specific patterns of polyadenylation in tissues where it is expressed (Monarez et al. 2007). CSTF2 is an X chromosome gene, while CSTF2T is an autosomal gene, and mouse Cstf2 was shown to undergo suppression in the testes due to meiotic XY-body formation (Dass et al. 2007). Cstf2t is expressed during meiosis and haploid differentiation during spermatogenesis, and its targeted disruption causes aberrant spermatogenesis, leading to male infertility (Dass et al. 2007; Hockert et al. 2011). A homozygous nonsense mutation CSTF2T R327* was reported in an infertile male patient with severe oligoasthenospermia, which involves both low sperm count and reduced sperm motility (Gorukmez and Gorukmez 2020). One of the spermatogenesis genes whose mRNA polyadenylation is regulated by Cstf2t in mouse is the transcription factor cAMP-responsive element modulator (CREM) (Grozdanov et al. 2016). Besides regulating the expression of genes involved in spermatogenesis, mouse studies imply that CSTF2T also regulates the expression of genes involved in the adhesion of motile spermatozoa to eggs during fertilization (Tardif et al. 2010). Cstf2t knockout mice show normal immune function, suggesting that in immune cells the role of Cstf2t is either redundant with that of Cstf2 or non-essential (Hockert et al. 2011). Cstf2t is important in memory function in female mice and in anxiety regulation in male mice (Harris et al. 2016). In human cervical carcinoma cell line HeLa, it was shown that interactions of CSTF2 with RNA were at poly(A) sites (PASs), with the affinity varying between the different sites (Yao et al. 2012). RNAi-mediated depletion of CSTF2 in HeLa cells has a relatively small effect on the global polyadenylation profile, but simultaneous depletion of CSTF2 and CSTF2T leads to greater changes in polyadenylation profile, mostly characterized by the increased relative use of distal PASs (Yao et al. 2012). CSTF2 was shown to bind to thousands of dormant intronic PASs in HeLa cells that are suppressed, at least in part, by U1 small nuclear ribonucleoproteins (U1 snRNPs) (Yao et al. 2012). Contrary to earlier studies, a study by Yao et al. 2013 reported that both CSTF2 and CSTF2T proteins were widely expressed in human cell lines and mouse tissues, with tissue-specific variations in protein levels. Both proteins co-immunoprecipitate with the other two components of the CSTF complex, CSTF1 and CSTF3 in HeLa cells, and exhibit highly similar RNA-binding specificities both in vitro and in vivo (Yao et al. 2013). CSTF2 and CSTF2T negatively regulate each other's expression (Yao et al. 2013). Although the hinge domains of both CSTF2 and CSTF2T are capable of binding to SYMPK, the interaction between SYMPK and the full-length CSTF2T is inhibited by the P/G-rich domain in CSTF2T (Yao et al. 2013: human embryonic kidney cell line HEK293 was used).
In addition to a paralog CSTF2T, CSTF2 also possesses several splicing isoforms whose expression was shown to be particularly pronounced in the nervous system, where they may regulate alternative polyadenylation of neural mRNAs (Shankarling et al. 2009; Shankarling and MacDonald 2013). CSTF2 was shown to regulate expression of splicing isoforms of acetylcholinesterase (ACHE), which hydrolyze the neurotransmitter acetylcholine and terminate the synaptic transmission, through regulation of alternative polyadenylation (ACHE) of ACHE pre-mRNAs (Nazim et al. 2016). A missense mutation in CSTF2, CSTF2 D50A, leads to intellectual disability in male patients (Grozdanov et al. 2020). CSTF2 D50A mutant interacts with CSTF3 similarly to the wild-type protein but shows higher affinity for RNA (Grozdanov et al. 2020). When expressed in mice, Cstf2 D50A mutant leads to altered polyadenylation in over 1300 gene critical for brain development (Grozdanov et al. 2020).
In HeLa cells, CSTF2 was shown to undergo post-translational arginine dimethylation in a cell cycle-dependent manner, but the effect of this modification on the function of the CSTF complex in polyadenylation is unknown (Kim et al. 2010). In normal human diploid fibroblasts, arginine dimethylation of CSTF2 decreases in senescent cells (Lim et al. 2010).
Mouse embryonic stem cells (mESCs) that lack Cstf2 display slower growth, loss of pluripotency and a lengthened G1 phase, correlating with increased polyadenylation of histone mRNAs (Youngblood et al. 2014). In particular, Cstf2 is needed for mESC differentiation into endoderm lineages and cardiomyocytes (Youngblood and MacDonald 2014). Cstf2t is able to partially compensate for Cstf2 in inhibiting polyadenylation of histone mRNAs (Youngblood et al. 2014). Using human HeLa and HEK293 cell lines, it was shown that CSTF2 functions as part of the heat-labile factor (HLF), composed of the CPSF complex (cleavage/polyadenylation specificity factor), SYMPK, and CSTF2, with CSTF2 levels increasing toward the S-phase and CSTF2 being responsible for the recruitment of the HLF complex to histone pre-mRNAs (Romeo et al. 2014). CSTF2 depletion results in misprocessed histone transcripts that get polyadenylated, and mainly accumulate in the nucleus, where they are targets of the exosome machinery (Romeo et al. 2014). CSTF2T also binds histone mRNAs, and was also shown to bind small nucleolar RNAs (snoRNAs) and small nuclear RNAs (snRNAs) (Kargapolova et al. 2017). CSTF2T is involved in alternative processing of snRNAs, including U1, promoting internal oligoadenylation of snRNAs, which results in their shortening and targets them for rapid degradation (Kargapolova et al. 2017). In mouse male germ cells, Cstf2t regulates the expression of histones and histone-like proteins (Grozdanov et al. 2018).
CSTF2 promotes the usage of proximal PASs and its frequent upregulation in tumors is associated with global 3'UTR shortening characteristic of tumors (Xia et al. 2014; Akman et al. 2015). Upregulation of CSTF2 in tumors is stimulated by EGF signaling (Akman et al. 2015).
Where:
  CSTF2,CSTF2T = any of CSTF2, CSTF2T
  CSTF hexamer = complex of 2 CSTF heterotrimer
  CSTF heterotrimer = complex of CSTF3, CSTF2,CSTF2T, CSTF1
Evidence (PubMed): 19284619, 27812195, 23948079, 23112178, 26395459, 25409906, 33224017, 29186539, 20463354, 19887456, 12408968, 24149845, 29673127, 25266659, 26700942, 16467265, 28180311, 24957598, 28334977, 7935383, 20541591, 21489638, 19217410, 17029590, 30257008, 25301781, 18077340, 32816001, 21080485, 25460602, 10669729, 39305233
Followed by: step 5

5. Formation of the core cleavage and polyadenylation complex
Equation: CSTF hexamer + CFIm + SYMPK + CPSF → Core CPA complex
Takes place in: nucleoplasm
The core cleavage and polyadenylation (CPA) complex coordinates recognition and processing of the 3′ end of pre-mRNAs, coupling cleavage and poly(A) addition (Shi et al. 2009: human proteins were used). It comprises three major subcomplexes: CPSF, CSTF, and CF I (CFIm), along with the scaffold protein SYMPK (Symplekin) (Shi et al. 2009). These core factors form the structural foundation of the 3′-end processing machinery, while additional components, including CF II (CFIIm, composed of PCF11 and CLP1), poly(A) polymerase (PAP), and poly(A)-binding protein PABPN1, associate transiently or at substoichiometric levels (Shi et al. 2009; Casañal et al. 2017: yeast proteins were used; Zhang et al. 2020: human proteins were used). SYMPK bridges CPSF and CSTF, creating a dynamic platform that integrates cleavage and polyadenylation reactions within the CPA complex (Takagaki and Manley 2000).
Where:
  Core CPA complex = complex of CSTF hexamer, CFIm, SYMPK, CPSF
Evidence (PubMed): 29074584, 19217410, 31810758
Followed by: step 6

6. Core CPA complex binds capped pre-mRNA
Equation: Spliceosomal A complex (capped, methylated pre-mRNA) + Core CPA complex → Core CPA complex:Spliceosomal A complex (uncleaved pre-mRNA)
Takes place in: nucleoplasm
RNA polymerase II (RNA Pol II) slows around the polyA signal site (PAS), a hexameric AAUAAA sequence in the pre-mRNA (Tran et al. 2001), and shows increased Ser2 phosphorylation of the C-terminal domain (CTD) by Ser2 kinases such as CDK12, which promotes recruitment of 3'-end processing factors (Davidson et al. 2014). Some components of the core cleavage and polyadenylation (CPA) complex may be recruited to the RNA Pol II during transcription initiation (Davidson et al. 2014), but the available information is insufficient to show this in the diagram. Instead, a simplified, linear assembly of the CPA complex is depicted, with target pre-mRNA bound to the early spliceosome (Spliceosomal A complex).
The cleavage factor I (CF I, also known as CFIm) subcomplex of the core CPA complex recognizes the PAS upstream element UGUA, with the NUDT21 subunit of the CF I complex binding the UGUA element in a sequence-specific manner (Yang et al. 2011). The cleavage and polyadenylation specificity factor (CPSF) subcomplex of the core CPA complex directly recognizes the PAS, with its subunits WDR33 and CPSF4 (also known as CPSF30) binding specifically to the AAUAAA hexamer (Chan et al. 2014; Schönemann et al. 2014; Clerici et al. 2017; Sun et al. 2018; Hamilton et al. 2019). The CPSF1 (also known as CPSF160) subunit of the CPSF subcomplex functions as a scaffold that organizes CPSF4 and WDR33 to ensure high-affinity binding to the PAS (Clerici et al. 2017; Sun et al. 2018; Hamilton et al. 2019), and the FIP1L1 (also known as FIP1) subunit also aids the PAS recognition (Clerici et al. 2017). The CSTF2 (also known as CSTF64) subunit of the CSTF subcomplex binds to the pre-mRNA U/GU-rich elements downstream of the PAS site via its RNA recognition motif (RRM) (MacDonald et al. 1994; Masoumzadeh and Latham 2024). The CSTF3 (also known as CSTF77) subunit of the CSTF complex stimulates the RNA binding of CSTF2 (Grozdanov et al. 2018), and CSTF1 (also known as CSTF50) fine tunes the recognition of the target sequence by the RNA recognition motif (RRM) of CSTF2 (Yang et al. 2018). CSTF2 also interacts with SYMPK (Symplekin) (Takagaki and Manley 2000; Yao et al. 2013), a protein known to be closely associated with the CPSF complex (Shi et al. 2009; Schönemann et al. 2014).
The CPA assembly on pre-mRNA occurs while splicing is still ongoing; many transcripts undergo 3'-end processing before completion of terminal intron splicing (reviewed in Misra and Green 2016). The polyA tail facilitates splicing of 3' end introns with weak 3' splice sites, acting as a splicing enhancer together with the polyA-binding protein PABPN1 (Huang et al. 2023: human cells were used). In addition, components of splicing machinery play regulatory roles in polyadenylation. U1 snRNP were shown to transiently associate with sequences upstream of PASs, through RNA-RNA interactions between the U1 snRNA and pre-mRNA, and repress the usage of cryptic PASs, such as the intronic PASs near the 5' end of gene, a mechanism known as U1 snRNP telescripting (Shi et al. 2019: human cells were used; Li et al. 2015: mouse cells were used; reviewed in Ran et al. 2021). U2 snRNA suppresses the uses of PASs in introns that can be efficiently spliced out (Li et al. 2015). Early stages of spliceosome assembly (Sharma et al. 2014) are sufficient to couple polyadenylation with splicing, but the ongoing removal of introns is not critical (Davidson and West 2013). The interplay between transcription, splicing and polyadenylation is complex and not fully elucidated (reviewed in Misra and Green 2016, and Choquet et al. 2025). Splicing of single-intron pre-mRNAs and at least some internal introns of multi-intron pre-mRNAs requires prior polyadenylation (reviewed in Misra and Green 2016). While splicing of some introns does not require transcriptional pausing, other introns are retained if 3' end cleavage or pre-mRNA is inefficient (Reimer et al. 2021). Polyadenylation of multi-intron genes occurs before the splicing of the last exon and overall 40% of mammalian introns are spliced out after polyadenylation (reviewed in Choquet et al. 2025).
Where:
  Spliceosomal A complex (capped, methylated pre-mRNA) = complex of U2 snRNP, CDC40, RBM5, SRRT, SUGP1, TCERG1, DDX5, RBM25, SRRM2, DNAJC8, U1 snRNP, DHX9, capped, methylated pre-mRNP:CBC complex, U2AF, PPP1R8, HTATSF1, CCAR1, RBM39, PRPF40A
  U2 snRNP = complex of SNRPA1, RBM17, SF3A, PUF60, SMNDC1, U2 Sm core complex, CHERP, U2 snRNA (X59360), SF3B, U2SURP, DDX46, DHX15, SNRPB2, PHF5A
  SF3A = complex of SF3A1, SF3A2, SF3A3
  U2 Sm core complex = complex of 2xMe-SNRPD1, SNRPE, SNRPG, Me2-R108,R112-SNRPB,SNRPN, SNRPF, SNRPD2, 2xMe-SNRPD3
  2xMe-SNRPD1: with 2 x monomethylated residue
  Me2-R108,R112-SNRPB,SNRPN = any of Me2-R108,R112-SNRPB, Me2-R108,R112-SNRPN
  Me2-R108,R112-SNRPB: with symmetric dimethyl-L-arginine at 108, symmetric dimethyl-L-arginine at 112
  Me2-R108,R112-SNRPN: with symmetric dimethyl-L-arginine at 108, symmetric dimethyl-L-arginine at 112
  2xMe-SNRPD3: with 2 x monomethylated residue
  SF3B = complex of SF3B3, SF3B6, SF3B5, SF3B2, DDX42, SF3B4, SF3B1
  U1 snRNP = complex of SNRPC, SNRPA, U1 snRNA (V00590), SNRNP70, snRNP Sm core complex
  snRNP Sm core complex = complex of 2xMe-SNRPD1, SNRPE, SNRPG, Me2-R108,R112-SNRPB, SNRPF, SNRPD2, 2xMe-SNRPD3
  capped, methylated pre-mRNP:CBC complex = complex of capped, methylated pre-mRNA:CBC Complex, Alternative Splicing Factors
  capped, methylated pre-mRNA:CBC Complex = complex of pre-mRNA, capped and methylated, Cap Binding Complex (CBC), RNA Polymerase II holoenzyme complex (hyperphosphorylated):TFIIF complex
  Cap Binding Complex (CBC) = complex of NCBP2, NCBP1
  RNA Polymerase II holoenzyme complex (hyperphosphorylated):TFIIF complex = complex of p-POLR2, TFIIF
  p-POLR2 = complex of POLR2J, POLR2G, POLR2H, POLR2E, POLR2L, POLR2B, POLR2K, POLR2I, POLR2D, p-S2,S5(CTD)-POLR2A, POLR2F, POLR2C
  p-S2,S5(CTD)-POLR2A: with O-phospho-L-serine at 1843, O-phospho-L-serine at 1847, O-phospho-L-serine at 1850, O-phospho-L-serine at 1857, O-phospho-L-serine at 1861, O-phospho-L-serine at 1864, O-phospho-L-serine at 1868, O-phospho-L-serine at 1871, O-phospho-L-serine at 1875, O-phospho-L-serine at 1878, O-phospho-L-serine at 1882, O-phospho-L-serine at 1889, O-phospho-L-serine at 1892, O-phospho-L-serine at 1896, O-phospho-L-serine at 1899, O-phospho-L-serine at 1906, O-phospho-L-serine at 1910, O-phospho-L-serine at 1913, O-phospho-L-serine at 1917, O-phospho-L-serine at 1920, O-phospho-L-serine at 1924, O-phospho-L-serine at 1927, O-phospho-L-serine at 1931, O-phospho-L-serine at 1934
  TFIIF = complex of GTF2F2, GTF2F1
  Alternative Splicing Factors = any of FUS, PCBP1, PCBP2, PTBP1, RBMX, nonshuttling SRSFs, shuttling SRSFs, nonshuttling HNRNPs, shuttling HNRNPs, YBX1, TRA2B, RBM10
  nonshuttling SRSFs = any of SRSF11, SRSF2, SRSF5, SRSF9, SRSF12, SRSF8
  shuttling SRSFs = any of SRSF1, SRSF10, SRSF3, SRSF4, SRSF6, SRSF7
  nonshuttling HNRNPs = any of HNRNPC, HNRNPU
  shuttling HNRNPs = any of HNRNPA1(2-372), HNRNPA2B1, HNRNPA3, HNRNPD(1-355), HNRNPH1, HNRNPF, HNRNPH2, HNRNPK, HNRNPL, HNRNPM, HNRNPR
  U2AF = complex of U2AF1,U2AF1L4, U2AF2
  U2AF1,U2AF1L4 = any of U2AF1, U2AF1L4
  Core CPA complex:Spliceosomal A complex (uncleaved pre-mRNA) = complex of Spliceosomal A complex (capped, methylated pre-mRNA), Core CPA complex
Evidence (PubMed): 24478330, 7935383, 40217094, 29274231, 11585929, 30257008, 25301781, 31242075, 33440169, 33416026, 29186539, 21295486, 25301780, 31462423, 24149845, 26891005, 25906188, 37661812, 23716637, 25403181, 29208711, 39305233, 10669729
Follows, from another pathway: Formation of the Spliceosomal A complex (in pre-mRNA splicing)
Followed by: step 8

7. Formation of the CF II complex
Equation: CLP1 + PCF11 → CF II
Takes place in: nucleoplasm
The cleavage factor II (CF II, also known as CFIIm) complex is a heterodimer of two subunits, CLP1 and PCF11, with RNA cleavage activity and involvement in regulation of pre-mRNA polyadenylation (de Vries et al. 2000: human proteins were used; Schäfer et al. 2018: human proteins were used). CF II contributes to the recognition of cleavage/polyadenylation pre-mRNA substrates through interaction with G-rich far-downstream sequence elements (DSEs), but is also involved in transcription termination (Schäfer et al. 2018, Kamieniarz-Gdula et al. 2019). PCF11 interacts with the C-terminal domain (CTD) of RNA polymerase II via its conserved CTD-interaction domain (CID), coupling cleavage and polyadenylation to transcription termination (Zhang et al. 2005; West & Proudfoot 2008). CLP1 possesses RNA 5′-kinase activity, but its catalytic role in cleavage or polyadenylation remains debated (Weitzer & Martinez 2007; Hanada et al. 2013).
Downregulation of PCF11 leads to inhibition of expression of short genes and upregulation of expression of long genes, because PCF11 promotes the usage of upstream polyadenylation signals (PASs) and hence intronic polyadenylation (IPA), the signals for which are enriched in long introns of large genes (Wang et al. 2019: knockdown of endogenous Pcf11 in mouse fibroblast cells line NIH 3T3). In human tissue-specific RNA-seq datasets, the expression of PCF11 is inversely correlated with expression of long genes (Wang et al. 2019). Both mouse Pcf11 gene (Wang et al. 2019) and human PCF11 gene (Kamieniarz-Gdula et al. 2019) are autoregulated through a conserved IPA site. Removal of the internal mouse Pcf11 (Wang et al. 2019) or human PCF11 (Kamieniarz-Gdula et al. 2019) IPA site results in global activation of poly(A) signals (PASs) close to gene promoters.
The CF II complex associates with the pre-mRNA 3'-end processing cleavage and polyadenylation (CPA) complex at substoichiometric levels (Shi et al. 2009), as the level of the CF II complex is kept low compared to other CPA components through the IPA-mediated regulation of PCF11 expression (Kamieniarz-Gdula et al. 2019). PCF11 preferentially binds between closely spaced genes, preventing transcriptional interference and the consequent gene downregulation Kamieniarz-Gdula et al. 2019). PCF11 downregulation promotes global transcript lengthening, due to preferential usage of distal polyadenylation sites (PASs), and overall transcriptional downregulation due to failed transcriptional termination and increased transcriptional interference (Kamieniarz-Gdula et al. 2019). PCF11 upregulation leads to global transcript shortening, due to preferential usage of proximal PASs, and a mild upregulation of overall transcription (Kamieniarz-Gdula et al. 2019).
Where:
  CF II = complex of CLP1, PCF11
Evidence (PubMed): 30819644, 11060040, 17495927, 19217410, 30840896, 30139799, 15998810, 23474986, 19217409
Followed by: step 8

8. Recruitment of other CPA components to pre-mRNA-bound CPA core
Equation: Core CPA complex:Spliceosomal A complex (uncleaved pre-mRNA) + PAPOLA, PAPOLG, TUT1 + ATP + RBBP6 + CF II + PP1:PNUTS → CPA:Spliceosomal A complex (uncleaved pre-mRNA)
Takes place in: nucleoplasm
Components of the cleavage and polyadenylation (CPA) complex that are not part of the core co-immunoprecipitate with the core CPA components at substoichiometric amounts, suggesting that they are associated with the CPA either weakly or transiently (Shi et al. 2009). These components include those that associate with the core CPA prior to pre-mRNA cleavage, such as the CF II complex (also known as CFIIm or the cleavage factor II complex, consisting of CLP1 and PCF11), the E3 ubiquitin ligase RBBP6, the complex of the catalytic subunit of the protein phosphatase PP1 with the regulatory subunit PPP1R10 (also known as PNUTS), and a polyA polymerase (Shi et al. 2009).
In yeast, the PCF11 component of the CF II complex was shown to simultaneously bind pre-mRNA and phosphorylated serine 2 of the C-terminal domain (CTD) of RNA polymerase II (RNA Pol II) (Barilla et al. 2001; Licatalosi et al. 2002) and to displace the elongation complex from RNA Pol II in both yeast (Zhang et al. 2005) and Drosophila (Zhang and Gilmour 2006). PCF11 binds the pre-mRNA without precise sequence specificity but prefers extended G-rich regions (Schäfer et al. 2018). The CLP1 subunit of the CF II complex has a RNA 5' kinase activity whose role in the polyadenylation process has not been determined but which is dispensable for pre-mRNA cleavage (Schäfer et al. 2018). Binding of ATP to CLP1, but not ATP hydrolysis, stimulates pre-mRNA cleavage (Schmidt et al. 2022). SUPT6H (also known as SPT6), a component of the elongation complex, may facilitate the recruitment of PCF11 and PPP1R10 to RNA Pol II (Bejjani et al. 2025).
RBBP6 binds to the core CPA through interaction of the DWNN domain of RBBP6 with the CSTF2 (also known as CSTF64) subunit of the CSTF complex (Di Giammartino et al. 2014). RBBP6 also interacts with the pre-mRNA and the endonuclease CPSF3 (Boreikaite et al. 2022). RBBP6 associates with nuclear speckles, which are suggested to serve as hubs for RNA Pol II-mediated transcription, pre-mRNA splicing and 3' end processing (Yoon et al. 2025).
The predominant nuclear RNA polyA polymerase (PAP) that co-immunoprecipitates with the CPA complex and performs polyadenylation of the 3' end of pre-mRNAs is the polyA polymerase alpha (PAPOLA). Alternative nuclear PAPs that can function as part of the CPA and contribute to polyadenylation of pre-mRNAs are polyA gamma (PAPOLG) and TUT1 (also known as Star-PAP or STPAP). All three nuclear PAPS, PAPOLA, PAPOLG and TUT1 are ubiquitously expressed and knockdown experiments show that all three are important for proper mRNA expression (Li et al. 2017). Functions of PAPOLA, PAPOLG and TUT1 are partially redundant, but each PAP is also specifically involved in polyadenylation of a subset of transcripts (Li et al. 2017). PAPOLG structure closely resembles the structure of PAPOLA (Yang et al. 2014). TUT1 activity is regulated by nuclear phosphoinositide signaling, specifically nuclear phosphatidylinositol-4,5-bisphosphate, PI4,5P(2), and TUT1 specifically promotes polyadenylation and expression of mRNAs produced by genes involved in oxidative stress response, such as HMOX1 (Mellman et al. 2008; Li et al. 2012; reviewed in Li et al. 2013), and in general genes with low expression levels (Li et al. 2017).
Where:
  PAPOLA, PAPOLG, TUT1 = any of PAPOLA, PAPOLG, TUT1
  PP1:PNUTS = complex of PPP1R10, PPP1CA,(PPP1CB)
  PPP1CA,(PPP1CB) = any of PPP1CA, PPP1CB
  CPA:Spliceosomal A complex (uncleaved pre-mRNA) = complex of Spliceosomal A complex (capped, methylated pre-mRNA), CPA complex
  CPA complex = complex of CF II:ATP, PAPOLA, PAPOLG, TUT1, RBBP6, Core CPA complex, PP1:PNUTS
  CF II:ATP = complex of CLP1:ATP, PCF11
  CLP1:ATP = complex of CLP1, ATP
Evidence (PubMed): 18288197, 40103229, 19217410, 28911096, 16387654, 30139799, 25319826, 22244330, 11149954, 39798570, 35177537, 35177536, 15998810, 23306079, 24076191, 12049745
Followed by: step 9

9. PP1 dephosphorylates RNA Pol II
Equation: CPA:Spliceosomal A complex (uncleaved pre-mRNA) + 13 H2O → 13 Pi + CPA:Spliceosomal A complex (uncleaved pre-mRNA, RNA Pol II Ser5 dephosphorylated)
Takes place in: nucleoplasm
Catalysed by: CPA:Spliceosomal A complex (uncleaved pre-mRNA), protein serine/threonine phosphatase activity (active unit: PP1:PNUTS) (EC 3.1.3.16)
The complex of PP1 and its regulatory subunit PPP1R10 (also known as PNUTS) functions as part of the cleavage and polyadenylation complex (CPA). Two catalytic subunits of PP1 (PPP1CA and PPP1CB) co-immunoprecipitate (co-IP) with the CPA complex (Shi et al. 2009: co-IP of PPP1CA and PPP1CB shown; Erickson et al. 2025: co-IP of PPP1CA with PPP1R10 in the context of RNA Pol II association). The PP1:PPP1R10 complex stimulates transcription termination by the paused RNA polymerase II (RNA Pol II), a necessary pre-requisite in 3' end processing, by dephosphorylating serine residue 5 (Ser5) of the heptapeptide repeats in the C-terminal domain of the RNA Pol II subunit POLR2A (Washington et al. 2002: human PP1 and recombinant mouse CTD of POLR2A were used; Lee et al. 2010: human PP1:PPP1R10 complex and mouse CTD of POLR2A were used; Ciurciu et al. 2013: Drosophila proteins were used; Erickson et al. 2025: human proteins were used). PP1:PPP1R10 complex has also been reported to dephosphorylate other proteins associated with the RNA Pol II, such as the transcription elongation factor SUPT5H (also known as Spt5) (Cortazar et al. 2019). The association of the PP1:PPP1R10 complex with the restrictor complex, ZC3H4:WDR82, may contribute to PP1-mediated termination of transcription (Erickson et al. 2025).
Where:
  CPA:Spliceosomal A complex (uncleaved pre-mRNA, RNA Pol II Ser5 dephosphorylated) = complex of CPA complex, Spliceosomal A complex (RNA Pol II Ser5 dephosphorylated)
  Spliceosomal A complex (RNA Pol II Ser5 dephosphorylated) = complex of U2 snRNP, CDC40, RBM5, SRRT, SUGP1, TCERG1, DDX5, RBM25, SRRM2, DNAJC8, U1 snRNP, DHX9, U2AF, PPP1R8, HTATSF1, CCAR1, RBM39, PRPF40A, capped, methylated pre-mRNP:CBC complex (RNA Pol II Ser5 dephosphorylated)
  capped, methylated pre-mRNP:CBC complex (RNA Pol II Ser5 dephosphorylated) = complex of capped, methylated pre-mRNA:CBC Complex (RNA Pol II dephosphorylated on Ser5), Alternative Splicing Factors
  capped, methylated pre-mRNA:CBC Complex (RNA Pol II dephosphorylated on Ser5) = complex of pre-mRNA, capped and methylated, RNA Polymerase II holoenzyme complex (dephosphorylated on Ser5):TFIIF complex, Cap Binding Complex (CBC)
  RNA Polymerase II holoenzyme complex (dephosphorylated on Ser5):TFIIF complex = complex of p-S2-POLR2, TFIIF
  p-S2-POLR2 = complex of POLR2J, p-S2(CTD)-POLR2A, POLR2G, POLR2H, POLR2E, POLR2L, POLR2B, POLR2K, POLR2I, POLR2D, POLR2F, POLR2C
  p-S2(CTD)-POLR2A: with O-phospho-L-serine at 1847, O-phospho-L-serine at 1861, O-phospho-L-serine at 1868, O-phospho-L-serine at 1875, O-phospho-L-serine at 1882, O-phospho-L-serine at 1889, O-phospho-L-serine at 1896, O-phospho-L-serine at 1910, O-phospho-L-serine at 1917, O-phospho-L-serine at 1924, O-phospho-L-serine at 1931
Evidence (PubMed): 24204300, 40244850, 20516061, 12185079, 31677974
Followed by: step 10

10. RBBP6 activates CPSF complex
Equation: K63-Ub + CPA:Spliceosomal A complex (uncleaved pre-mRNA, RNA Pol II Ser5 dephosphorylated) → Ub-K63-CPA:Spliceosomal A complex (uncleaved pre-mRNA, RNA Pol II Ser2 dephosphorylated)
Takes place in: nucleoplasm
Catalysed by: CPA:Spliceosomal A complex (uncleaved pre-mRNA, RNA Pol II Ser5 dephosphorylated), ubiquitin-protein transferase activity (active unit: RBBP6) (EC 6.3.2.19)
RBBP6 activates the endonuclease activity of CPSF3, a component of the CPSF complex (Boreikaite et al. 2022; Schmidt et al. 2022). RBBP6 interacts with CPSF3 (Boreikaite et al. 2022; Schmidt et al. 2022) through the DWNN domain of RBBP6 (Schmidt et al. 2022). CPSF3-mediated cleavage of pre-mRNA at a polyadenylation site (PAS) is also stimulated by binding of ATP to CLP1, a subunit of the Cleavage Factor II complex (CF II), but ATP hydrolysis by CLP1 is not required (Schmidt et al. 2022). While Schmidt et al. 2022 reported that the ubiquitin ligase activity of RBBP6 was not required for CPSF3-mediated cleavage of pre-mRNA, Lin et al. 2024 reported that RBBP6-mediated K63-linked ubiquitination of CPSF3 leads to CPSF3 stabilization, resulting in an overall increase of CPSF3 activity.
SUMOylation of CPSF3 and SYMPK (symplekin) has also been reported to affect the activity of the cleavage and polyadenylation complex (CPA) (Vethantham et al. 2007).
Where:
  K63-Ub = any of Ub-63-RPS27A, Ub-63-UBA52, Ub-63-UBB, Ub-139-UBB(77-152), Ub-215-UBB(153-228), Ub-63-UBC, Ub-139-UBC(77-152), Ub-215-UBC(153-228), Ub-291-UBC(229-304), Ub-367-UBC(305-380), Ub-443-UBC(381-456), Ub-519-UBC(457-532), Ub-595-UBC(533-608), Ub-671-UBC(609-684)
  Ub-63-RPS27A: with ubiquitinylated lysine at 63
  Ub-63-UBA52: with ubiquitinylated lysine at 63
  Ub-63-UBB: with ubiquitinylated lysine at 63
  Ub-139-UBB(77-152): with ubiquitinylated lysine at 139
  Ub-215-UBB(153-228): with ubiquitinylated lysine at 215
  Ub-63-UBC: with ubiquitinylated lysine at 63
  Ub-139-UBC(77-152): with ubiquitinylated lysine at 139
  Ub-215-UBC(153-228): with ubiquitinylated lysine at 215
  Ub-291-UBC(229-304): with ubiquitinylated lysine at 291
  Ub-367-UBC(305-380): with ubiquitinylated lysine at 367
  Ub-443-UBC(381-456): with ubiquitinylated lysine at 443
  Ub-519-UBC(457-532): with ubiquitinylated lysine at 519
  Ub-595-UBC(533-608): with ubiquitinylated lysine at 595
  Ub-671-UBC(609-684): with ubiquitinylated lysine at 671
  Ub-K63-CPA:Spliceosomal A complex (uncleaved pre-mRNA, RNA Pol II Ser2 dephosphorylated) = complex of Spliceosomal A complex (RNA Pol II Ser5 dephosphorylated), Ub-K63-CPA complex
  Ub-K63-CPA complex = complex of Ub-K63-Core CPA complex, CF II:ATP, PAPOLA, PAPOLG, TUT1, RBBP6, PP1:PNUTS
  Ub-K63-Core CPA complex = complex of CSTF hexamer, Ub-K63-(NEW)CPSF, CFIm, SYMPK
  Ub-K63-(NEW)CPSF = complex of Ub-K63-CPSF3:Zn2+, WDR33, FIP1L1, CPSF1, CPSF4, CPSF2
  Ub-K63-CPSF3:Zn2+ = complex of 2 Zn2+, Ub-K63-CPSF3
  Ub-K63-CPSF3: with ubiquitinylated lysine
Evidence (PubMed): 17923699, 35177536, 38503731, 35177537
Followed by: step 14, step 11, step 17

11. U1 snRNP suppresses CPSF3-mediated pre-mRNA cleavage at intronic PAS
Equation: Ub-K63-CPA:Spliceosomal A complex (uncleaved pre-mRNA, RNA Pol II Ser2 dephosphorylated) → Ub-K63-CPA:Spliceosomal A complex (pre-mRNA cleaved at intronic PAS) + pre-mRNA 3' cleavage fragment
Takes place in: nucleoplasm
Catalysed by: Ub-K63-CPA:Spliceosomal A complex (uncleaved pre-mRNA, RNA Pol II Ser2 dephosphorylated), endonuclease activity (active unit: Ub-K63-CPSF3:Zn2+)
Inhibited by: U2 snRNP | U1 snRNP
CPSF3 (also known as CPSF73) is the endonuclease that cleaves the pre-mRNA downstream from the polyadenylation (PAS) site, which is a prerequisite for polyadenylation (Ryan et al. 2004; Mandel et al. 2006). The identity of the endonuclease of the cleavage and polyadenylation (CPA) complex remained elusive for a long time because of the dependence of the cleavage on many CPA components that recognize the PAS site and sequences upstream and downstream from it (Ryan et al. 2004; Mandel et al. 2006). CPSF3 is a member of the metallo-beta-lactamase family of Zn2+-dependent hydrolases and requires Zn2+ for catalytic activity (Ryan et al. 2004; Mandel et al. 2006), with two Zn2+ ions bound to its active site (Mandel et al. 2006).
XRN2 (5'-3' exoribonuclease 2) was reported as an enzyme involved in degradation of the 3' cleavage fragment, which helps to terminate transcription by RNA Polymerase II (RNA Pol II) in a CPSF3 (also known as CPSF73)- and PP1-dependent manner (Eaton et al. 2018; Eaton et al. 2020).
Changes in relative abundance of a single CPA component can modulate the length of 3' UTRs across the transcriptome by favoring selection of the PAS and thus the cleavage site (Martin et al. 2012). Components of splicing machinery play regulatory roles in the usage of intronic PASs. U1 snRNP was shown to transiently associate with sequences upstream of PASs, through RNA‑RNA interactions between the U1 snRNA and pre‑mRNA, and repress the usage of cryptic intronic PASs near the 5' end of genes, a mechanism known as U1 snRNP telescripting (Berg et al. 2012: human, mouse and Drosophila cells were used; Luo et al. 2013: human cells were used; Li et al. 2015: mouse cells were used; Devany et al. 2016: human colorectal carcinoma cell lines were used; Shi et al. 2019: human cells were used; So et al. 2019: human cells were used; Feng et al. 2023: human cells were used; reviewed in Venters et al. 2019 and Ran et al. 2021). U2 snRNA suppresses the uses of PASs in introns that can be efficiently spliced out (Li et al. 2015: mouse myoblast cell line C2C12 was used).
Where:
  Ub-K63-CPA:Spliceosomal A complex (pre-mRNA cleaved at intronic PAS) = complex of Spliceosomal A complex (pre-mRNA cleaved at intronal PAS), Ub-K63-CPA complex
  Spliceosomal A complex (pre-mRNA cleaved at intronal PAS) = complex of U2 snRNP, CDC40, RBM5, SRRT, SUGP1, TCERG1, DDX5, RBM25, SRRM2, capped, methylated pre-mRNP:CBC complex (pre-mRNA cleaved at intronic PAS), DNAJC8, U1 snRNP, DHX9, U2AF, PPP1R8, HTATSF1, CCAR1, RBM39, PRPF40A
  capped, methylated pre-mRNP:CBC complex (pre-mRNA cleaved at intronic PAS) = complex of capped, methylated pre-mRNA:CBC Complex (pre-mRNA cleaved at intronic PAS), Alternative Splicing Factors
  capped, methylated pre-mRNA:CBC Complex (pre-mRNA cleaved at intronic PAS) = complex of pre-mRNA, capped and methylated, cleaved at intronic PAS, RNA Polymerase II holoenzyme complex (dephosphorylated on Ser5):TFIIF complex, Cap Binding Complex (CBC)
Evidence (PubMed): 15037765, 30709878, 17128255, 37224962, 31522989, 27462460, 31242075, 22813749, 22770214, 29432121, 23874216, 25906188, 31805520
Followed by: step 12, step 20